MNXR112706: 3-O-methylgallate:tetrahydrofolate O-methyltransferase

Reaction: (6S)-5,6,7,8-tetrahydrofolate + 3-O-methylgallate = (6S)-5-methyl-5,6,7,8-tetrahydrofolate + 3,4,5-trihydroxybenzoate
Mass and charge balanced.
EC numbers: 2.1.1.-; 2.1.1.341 (vanillate/3-O-methylgallate O-demethylase)

The same reaction in each source database:
- KEGG R09271 (3-O-methylgallate:tetrahydrofolate O-methyltransferase): 3-O-Methylgallate + Tetrahydrofolate <=> Gallate + 5-Methyltetrahydrofolate
- Rhea 52280: 3-O-methylgallate + (6S)-5,6,7,8-tetrahydrofolate = 3,4,5-trihydroxybenzoate + (6S)-5-methyl-5,6,7,8-tetrahydrofolate
- ModelSEED rxn16131 (3-O-methylgallate:tetrahydrofolate N-methyltransferase; R09271; tetrahydrofolate-dependent 3- O-methylgallate O-demethylase): Tetrahydrofolate + 3-O-Methylgallate = 5-Methyltetrahydrofolate + Gallate
